Organism: Escherichia coli K-12 MG1655
Source: RegulonDB 14.5
Location: 4480982-4484280, reverse strand
Promoter sequences: the transcription start is the capital letter

Genes in order:
1. holC (b4259): DNA polymerase III subunit χ
2. valS (b4258): valine—tRNA ligase

Transcription units:
- holC. Weak evidence.
- holC, valS, from promoter holCp (sigma32), start 7 from holC, sequence cgctgcggtgtatacctgatgcgtatttaaatccaccacaagaagccccatttatgaaaaAcgcgacgttctaccttctgg. Weak evidence, PMID 16818608.
- valS, from promoter valSp1 (sigma70), start -90 from valS, sequence tctgcgaacaagctttgcagattttgccaccgctttcacagaagtggtagacttcgttccTtatgaagattctctgaaaca; ends at a mapped terminator. Weak evidence, PMID 3275659, 31964733.
- valS, from promoter valSp2 (sigma70), start -82 from valS, sequence caagctttgcagattttgccaccgctttcacagaagtggtagacttcgttccttatgaagAttctctgaaacaactggcgc; ends at a mapped terminator. Weak evidence, PMID 3275659, 31964733.

Operon: holC-valS
